choline
Type: small molecule
Organism: Homo sapiens
Identifier: CHEBI:15354

Targets:
- choline (small molecule) up-regulates the quantity of choline phosphate(1-) (small molecule) as its precursor. PMID 27149373